# CSNK1D
Organism: Homo sapiens

Complexes listed under this subunit:
PER2 x2, CSNK1D x2 [PDB; PDB:8d7m, PDB:8d7n, PDB:8d7o]
CSNK1D x4 [PDB; PDB:7p7h, PDB:7qr9, PDB:8izc, PDB:4kbc, PDB:7nzy, PDB:6hmp, PDB:5mqv, PDB:3uys]